4-(1-Methyl-2-pyrrolidinyl)-3-oxobutanoate + [Reduced NADPH---hemoprotein reductase] + Oxygen <=> Ecgonone + [Oxidized NADPH---hemoprotein reductase] + 2 H2O
KEGG reaction R13546

[Equation]
4-(1-Methyl-2-pyrrolidinyl)-3-oxobutanoate + [Reduced NADPH---hemoprotein reductase] + Oxygen <=> Ecgonone + [Oxidized NADPH---hemoprotein reductase] + 2 H2O

[Compounds]
- H2O (C00001, H2O)
- Oxygen (C00007, O2)
- [Reduced NADPH---hemoprotein reductase] (C03024)
- [Oxidized NADPH---hemoprotein reductase] (C03161)
- 4-(1-Methyl-2-pyrrolidinyl)-3-oxobutanoate (C22421, C9H15NO3)
- Ecgonone (C23036, C9H13NO3)

[Pathways]
- Tropane, piperidine and pyridine alkaloid biosynthesis (map00960)
- Metabolic pathways (map01100)
- Biosynthesis of secondary metabolites (map01110)

[Enzymes]
- ecgonone synthase (EC 1.14.14.194)

[Orthologs]
- ecgonone synthase (CYP82M3, K25581)
- ecgonone synthase (CYP81AN15, K28354)
